Automatic matches of the figure's words to Homo sapiens gene names (unchecked): CD80, STAT1, NLRP3, MT-CO1, MT-CO2, NQO1, KEAP1, ICAM1
Automatic matches of the figure's words to Mus musculus gene names (unchecked): Cd80, Tlr4, Stat1, Nlrp3, mt-Co1, mt-Co2, Nfe2l2, Nq1, Keap1

Caption: Cellular mechanisms of the anti-inflammatory, immunomodulatory and antioxidant effects exerted by hop compounds. Polyphenols extracted from H. lupulus such as xanthohumol, isoxanthohumol and bitter acids can interfere with intracellular immune signaling pathways at different levels. Due to the inhibition of TLR4 activation through preventing the association of TLR4 dimers with the co-stimulatory molecule MD2, NF-κB nuclear translocation was prevented. Hop compounds inhibit NF-κB signaling pathway due to both, the inhibition of TLR4 activation through preventing the association of TLR4 dimers with the co-stimulatory molecule MD2, and in a TLR-independent fashion. Hop compounds can inhibit other pro-inflammatory signaling pathways driven by STAT-1 and IRF-1. Thus, reducing the expression of the subset of pro-inflammatory mediators such as IL-1β, IL-6, IL-8, IL-10, IL-12, TNF-α, inflammasome subunits, nitric oxide, cyclooxygenases, and prostaglandin production, adhesion molecules such as ICAM-1, MCP-1, and MIP-1. Simultaneously, hop compounds promote microglial phagocytic activity together with the switching to M2 phenotype. In different cell types, hop compounds also prevent fibrotic processes by reducing the expression of α-SMA or TGF-β. However, hop compounds also promote the pro-inflammatory and cytotoxic responses from lymphocytes to elicit anti-tumor responses. Finally, in many cases, the anti-inflammatory effects of hop compounds are accompanied by the activation of the antioxidant response regulator, Nrf-2, and the increase in the production of HO-1, NQO-1, GST, GCL, Trx-1 and TrxR-1.
Paper: Redox and Anti-Inflammatory Properties from Hop Components in Beer-Related to Neuroprotection. Gustavo Ignacio Vazquez-Cervantes, et al. Nutrients. 2021 Jun;13(6):2000. PMC8226943, F2
Pathway figure: Redox and Anti-Inflammatory Properties from Hop Components in Beer-Related to Neuroprotection
